PD 161570
Mus musculus, Comparative Toxicogenomics Database, MeSH C107527

Effects on cell and tissue processes:
- PD 161570 inhibits the reaction [mono-(2-ethylhexyl)phthalate results in increased glucose import], in 3T3-L1 Cells, Adipocytes (PMID 31009676)
- PD 161570 inhibits the reaction [[mono-(2-ethylhexyl)phthalate results in increased glucose import] which results in increased import of Deoxyglucose], in 3T3-L1 Cells, Adipocytes (PMID 31009676)
- PD 161570 results in decreased glucose import, in 3T3-L1 Cells, Adipocytes (PMID 31009676)
- [PD 161570 results in decreased glucose import] which results in decreased uptake of Deoxyglucose, in 3T3-L1 Cells, Adipocytes (PMID 31009676)
